PLA2G12A (Homo sapiens): relations recorded in Recon X
The pairs below are inferred automatically from reactions and complexes. Any citations are for those, not for the pair itself.

PLA2G12A catalyses a step that follows the step catalysed by ABCB4 [PMID 7912658, 8300559, 9188469, 9272153, 9886417, 10455175 and 4 more].
PLA2G12A catalyses a step that precedes the step catalysed by SLC27A4 [PMID 9, 2009, 8300559, 9188469, 9272153, 9886417 and 7 more].
PLA2G12A controls consumption of 1,2-diacyl-sn-glycero-3-phosphocholine(1+) [PMID 8300559, 9188469, 9272153, 9886417, 10455175, 10681567 and 2 more].
PLA2G12A controls production of lysophosphatidylcholine [PMID 8300559, 9188469, 9272153, 9886417, 10455175, 10681567 and 2 more].